MNXR191255: Glycoprotein-phosphatidylinositol phosphatidohydrolase

Reaction: 1,2-diacyl-sn-glycerol 3-phosphate + Glycoprotein inositol = Glycoprotein phosphatidylinositol + H2O
Not balanced or not checked.
Compounds:
- 1,2-diacyl-sn-glycerol 3-phosphate (MNXM1107828; seedM:cpd11422), C5H5O8P*2, charge -2, SMILES [*]C(=O)OCC(COP(=O)([O-])[O-])OC([*])=O
- Glycoprotein inositol (MNXM93441; keggC:C03121)
- Glycoprotein phosphatidylinositol (MNXM11722; keggC:C04195)
- H2O (WATER; mnx:WATER), H2O, charge 0, SMILES [H]O[H]
EC numbers: 3.1.4.50 (glycosylphosphatidylinositol phospholipase D)

The same reaction in each source database:
- ModelSEED rxn06604 (Glycoprotein-phosphatidylinositol phosphatidohydrolase; R04149): H2O + Glycoprotein phosphatidylinositol = Glycoprotein inositol + 1,2-diacyl-sn-glycerol 3-phosphate
